Regulator: UBQLN2
Type: protein
Organism: Homo sapiens
Identifier: Q9UHD9
Protein name: Ubiquilin-2

Targets:
1. UBQLN2 up-regulates Stress_granules (phenotype) (indirect). PMID 26521126
2. UBQLN2 down-regulates Unfolded_Proteins (stimulus) (indirect). PMID 27477512
3. UBQLN2 stabilizes HNRNPA1 by binding. PMID 25616961
4. UBQLN2 stabilizes HNRNPA3 by binding. PMID 25616961
5. UBQLN2 stabilizes HNRNPU by binding. PMID 25616961
6. UBQLN2 destabilizes TARDBP by binding. PMID 23541532